A compound

[Properties]
  Formula: C12H16O3
  Exact mass: 208.1099
  Mol weight: 208.25

This compound is alpha-Asaron.
KEGG compound C17846

[Cross-references]
  CAS: 2883-98-9
  PubChem: 96024129
  ChEBI: 78309
  KNApSAcK: C00042219
  NIKKAJI: J70.975A
